spore photoproduct lyase
Rhea reaction RHEA:56132

Enzyme classification: EC 4.1.99.14, spore photoproduct lyase
Equation: (5R)-5,6-dihydro-5-(thymidin-7-yl)thymidine in DNA = a thymidine dimer in DNA
Left side:
- (5R)-5,6-dihydro-5-(thymidin-7-yl)thymidine in DNA: GENERIC:14387; reactive part (5R)-5,6-dihydro-5-(thymidin-7-yl)thymidine dimer residue (CHEBI:139518)
Right side:
- a thymidine dimer in DNA: GENERIC:14449; reactive part thymidine dimer residue (CHEBI:139519)
Reaction SMILES (left to right): *O[C@H]1C[C@H]2O[C@@H]1COP(=O)([O-])O[C@H]1C[C@@H](O[C@@H]1COP(*)(=O)[O-])N1C[C@@](C)(C/C3=C/N2C(=O)NC3=O)C(=O)NC1=O>>*O[C@H]1C[C@H](N2C=C(C)C(=O)NC2=O)O[C@@H]1COP(=O)([O-])O[C@H]1C[C@H](N2C=C(C)C(=O)NC2=O)O[C@@H]1COP(*)(=O)[O-]
Status: approved, chemically balanced.
Cross-references: MetaCyc RXN-11051

Enzymes curated in Swiss-Prot (3 proteins, 3 organisms):
- Bacillus subtilis (strain 168): splB, Spore photoproduct lyase (P37956; experimental; PMID:11470912, PMID:16493831, PMID:16829676, PMID:16829680)
- Clostridium acetobutylicum (strain ATCC 824 / DSM 792 / JCM 1419 / IAM 19013 / LMG 5710 / NBRC 13948 / NRRL B-527 / VKM B-1787 / 2291 / W): splB, Spore photoproduct lyase (Q97L63; experimental; PMID:19178276, PMID:20405152)
- Geobacillus sp. (strain Y412MC61): splG, Spore photoproduct lyase (C9RZ55; experimental; PMID:16968710)

Literature: PMID:16829680, PMID:16968710, PMID:19012397, PMID:11470912, PMID:16493831, PMID:19178276, PMID:20405152, PMID:16829676
